[DNA-directed RNA polymerase]
KEGG compound C03959
Also called: [RNA polymerase]

## Reactions
* ATP + [DNA-directed RNA polymerase] <=> ADP + Phospho-[DNA-directed RNA polymerase] (R04358, EC 2.7.11.23)

## Cross-references
* PubChem: 6680
